Organism: Leptospira interrogans serogroup Icterohaemorrhagiae serovar Lai (strain 56601)

Sub-pathway: AMP from ADP
Step 1 of 1: Adenylate kinase, gene adk (LA_0760), UniProt Q9XD15, EC 2.7.4.3
  AMP + ATP = 2 ADP [RHEA:12973]
  Location: Cytoplasm
  Function: Catalyzes the reversible transfer of the terminal phosphate group between ATP and AMP. Plays an important role in cellular energy homeostasis and in adenine nucleotide metabolism.
  Evidence for the pathway: by sequence model

Sub-pathway: AMP from adenine
Step 1 of 1: Adenine phosphoribosyltransferase, gene apt (LB_176), UniProt Q8EXN2, EC 2.4.2.7
  AMP + diphosphate = 5-phospho-alpha-D-ribose 1-diphosphate + adenine [RHEA:16609]
  Location: Cytoplasm
  Function: Catalyzes a salvage reaction resulting in the formation of AMP, that is energically less costly than de novo synthesis.
  Evidence for the pathway: by sequence model

Pathway: AMP biosynthesis via salvage pathway (purine metabolism) in Leptospira interrogans serogroup Icterohaemorrhagiae serovar Lai (strain 56601).
